(R)-3-{[carboxy(hydroxy)methyl]amino}butanoate (cpd46997) in ModelSEED biochemistry

formula C6H10NO5, charge -1, mass 175.141; SMILES C[C@H](CC(=O)[O-])[NH2+]C(O)C(=O)[O-]; InChIKey JHNXGAXXJGEJGB-VXPOTGITSA-M

Synonyms: (R)-3-{[carboxy(hydroxy)methyl]amino}butanoic acid

MetaCyc CPD-24901

Formed in:
- O2 + 2-Oxoglutarate + (R)-3-[(carboxylmethyl)amino]butanoate => CO2 + Succinate + (R)-3-{[carboxy(hydroxy)methyl]amino}butanoate (rxn60471)
Consumed in:
- O2 + 2-Oxoglutarate + (R)-3-{[carboxy(hydroxy)methyl]amino}butanoate => 2 H2O + 2 CO2 + Succinate + (3R)-3-isocyanylbutanoate (rxn57945)